# small nucleolar RNA SNORD65
KEGG ortholog K14903
Symbol: SNORD65, SNR77

[Genes in model organisms]
Homo sapiens (human): SNORD65B, SNORD65C, 124900186, 124900229, SNORD65
Mus musculus (house mouse): Snord65
Saccharomyces cerevisiae (budding yeast): SNR77
Arabidopsis thaliana (thale cress): AT2G05765, AT2G08765, AT2G17295
Rattus norvegicus (rat): Snord65, Snord65c
